# NDUFAF6 mutation
KEGG variant 137682v1, Homo sapiens
Type: Loss of function
Gene: NDUFAF6  NADH:ubiquinone oxidoreductase complex assembly factor 6

Variations:
- mutations; OmimVar: 612392

Networks:
- Thermogenesis (nt06529)

Diseases:
- Mitochondrial complex I deficiency (H00473)

References:
- Hartmannova H et al. Acadian variant of Fanconi syndrome is caused by mitochondrial respiratory chain complex I deficiency due to a non-coding mutation in complex I assembly factor NDUFAF6. Hum Mol Genet 25:4062-4079 (2016) doi:10.1093/hmg/ddw245
